Candidate Homo sapiens genes, from OCR of the figure and alias matching: MIR146A, SP1, E2F1, EGR1

Caption: The activation of pathways triggered by hyperglycemia to induce TSP-1 expression. This diagram shows the pathways of PCK and Ang II induced by AGE; in addition, PKC also directly enhances Ang II activity. Then, two pathways induce some transcription factors binding the TSP-1 promoter to enhance the expression of TSP-1 via the MAPK pathway. ER stress and miRNAs also induce the expression of TSP-1 via activating NF-κB signaling. AGE: advanced glycation end products; DAG: diacylglycerol; PKC: protein kinase C; Ang II: angiotensin II; AT1: Ang II type 1; MAPK: mitogen-activated protein kinase; JNK: c-Jun amino terminal kinase; ER: endoplasmic reticulum; ERK: extracellular signal-regulated kinase; USF1/2: upstream stimulatory factors 1/2; Sp1: stimulating protein; NF-κB: nuclear factor-kappa B; Egr1: early growth response 1; AP1: activator protein 1.
Paper: Thrombospondin-1: A Key Protein That Induces Fibrosis in Diabetic Complications. Linhao Xu, et al. J Diabetes Res. 2020;2020:8043135. PMC7306092, F2
Pathway figure: Activation of pathways triggered by hyperglycemia to induce TSP-1 expression
